Reaction: mycinamicin-V,NADPH:oxygen oxidoreductase (12,13-epoxidizing)
KEGG reaction R10878

Equation
Mycinamicin V + NADPH + Oxygen + H+ <=> Mycinamicin II + NADP+ + H2O

Compounds
  H2O (C00001, H2O)
  NADPH (C00005, C21H30N7O17P3)
  NADP+ (C00006, C21H29N7O17P3)
  Oxygen (C00007, O2)
  H+ (C00080, H)
  Mycinamicin II (C15680, C37H61NO13)
  Mycinamicin V (C18847, C37H61NO12)

Substrate-product pairs
  NADPH / NADP+ (RC00001)
  Mycinamicin II / Mycinamicin V (RC03294)

Pathways
  Biosynthesis of 12-, 14- and 16-membered macrolides (map00522)
  Metabolic pathways (map01100)
  Biosynthesis of secondary metabolites (map01110)

Modules
  Mycinamicin biosynthesis, malonyl-CoA + methylmalonyl-CoA => protomycinolide IV => mycinamicin II (M00934)

Enzymes
  (EC 1.14.13.-)

Orthologs
  mycinamicin IV hydroxylase/epoxidase (mycG, CYP107E1, K24390)
